Adenine
Mus musculus, Comparative Toxicogenomics Database, MeSH D000225

Adenine results in increased expression of mRNA:
- Adgre1, Ccl2, Ccl5, Cd3e, Cd68, Col1a1, Col1a2, Col3a1, Cxcl1, Fn1, Il1b, Il6, Tnf, Vim (PMID 34619300)
- Aif1, Cd163, Cd80, Icam1, Lcn2, Mrc1, Relb, Tgfb1 (PMID 36849798)

Adenine results in increased expression of protein:
- Acta2, Cd3e, Cd68, Col1a1, Havcr1 (PMID 34619300)
- Nos2, Relb (PMID 36849798)
- SERPINA3, Traf2 (PMID 35635602)
- Vim (PMID 37245874)

Adenine results in increased phosphorylation of protein:
- Akt1, Mapk1, Mapk3, Mapk8, Rela (PMID 36849798)

Adenine results in decreased expression of protein:
- Aqp1, Cdh1 (PMID 37245874)
- Klf2 (PMID 35635602)

Adenine results in increased activity of protein:
- Relb (PMID 36849798)

Interactions in context:
- shenqui-wan inhibits the reaction [Adenine results in increased expression of ACTA2 protein] (PMID 37245874)
- Sodium Benzoate inhibits the reaction [Adenine results in increased expression of ADGRE1 mRNA] (PMID 36849798)
- Sodium Benzoate inhibits the reaction [Adenine results in increased expression of AIF1 mRNA] (PMID 36849798)
- shenqui-wan inhibits the reaction [Adenine results in decreased expression of AQP1 protein] (PMID 37245874)
- Sodium Benzoate inhibits the reaction [Adenine results in increased expression of CCL2 mRNA] (PMID 36849798)
- Sodium Benzoate inhibits the reaction [Adenine results in increased expression of CD163 mRNA] (PMID 36849798)
- Sodium Benzoate inhibits the reaction [Adenine results in increased expression of CD80 mRNA] (PMID 36849798)
- shenqui-wan inhibits the reaction [Adenine results in decreased expression of CDH1 protein] (PMID 37245874)
- Sodium Benzoate inhibits the reaction [Adenine results in increased expression of ICAM1 mRNA] (PMID 36849798)
- Sodium Benzoate inhibits the reaction [Adenine results in increased expression of IL1B mRNA] (PMID 36849798)
- Cinacalcet inhibits the reaction [Adenine results in decreased expression of KLF2 protein] (PMID 35635602)
- [Cinacalcet inhibits the reaction [Adenine results in increased expression of TRAF2 protein]] which results in decreased ubiquitination of and results in decreased degradation of KLF2 protein (PMID 35635602)
- KLF2 protein inhibits the reaction [Adenine results in increased expression of SERPINA3 mRNA] (PMID 35635602)
- KLF2 protein inhibits the reaction [Adenine results in increased expression of SERPINA3 protein] (PMID 35635602)
- Sodium Benzoate inhibits the reaction [Adenine results in increased expression of LCN2 mRNA] (PMID 36849798)
- Sodium Benzoate inhibits the reaction [Adenine results in increased phosphorylation of MAPK1 protein] (PMID 36849798)
- Sodium Benzoate inhibits the reaction [Adenine results in increased phosphorylation of MAPK3 protein] (PMID 36849798)
- Sodium Benzoate inhibits the reaction [Adenine results in increased phosphorylation of MAPK8 protein] (PMID 36849798)
- Sodium Benzoate inhibits the reaction [Adenine results in increased expression of MRC1 mRNA] (PMID 36849798)
- Sodium Benzoate inhibits the reaction [Adenine results in increased expression of NOS2 protein] (PMID 36849798)
- Adenine results in increased expression of and results in increased phosphorylation of RELA protein (PMID 34619300)
- Sodium Benzoate inhibits the reaction [Adenine results in increased phosphorylation of RELA protein] (PMID 36849798)
- Sodium Benzoate inhibits the reaction [Adenine results in increased expression of RELB mRNA] (PMID 36849798)
- Sodium Benzoate inhibits the reaction [Adenine results in increased expression of RELB protein] (PMID 36849798)
- Cinacalcet inhibits the reaction [Adenine results in increased expression of SERPINA3 protein] (PMID 35635602)
- Adenine inhibits the reaction [SLC29A2 protein results in increased uptake of Uridine] (PMID 11085929)
- SOST affects the susceptibility to Adenine (PMID 35038187)
- Sodium Benzoate inhibits the reaction [Adenine results in increased expression of TGFB1 mRNA] (PMID 36849798)
- Sodium Benzoate inhibits the reaction [Adenine results in increased expression of TNF mRNA] (PMID 36849798)
- Cinacalcet inhibits the reaction [Adenine results in increased expression of TRAF2 protein] (PMID 35635602)
- shenqui-wan inhibits the reaction [Adenine results in increased expression of VIM protein] (PMID 37245874)

Effects on cell and tissue processes:
- [bisphenol F affects adenine metabolic process] which results in increased abundance of Adenine, in Liver (PMID 38685157)
- [Diquat affects adenine metabolic process] which results in decreased abundance of Adenine, in Kidney (PMID 36851058)
- Adenine results in increased collagen fibril organization, in Kidney (PMID 37245874)
- shenqui-wan inhibits the reaction [Adenine results in increased collagen fibril organization], in Kidney (PMID 37245874)
- Adenine affects creatinine metabolic process, in Serum (PMID 36849798)
- [Adenine affects creatinine metabolic process] which results in increased abundance of Creatinine, in Serum (PMID 36849798)
- Sodium Benzoate inhibits the reaction [[Adenine affects creatinine metabolic process] which results in increased abundance of Creatinine], in Serum (PMID 36849798)
- Adenine results in increased epithelial to mesenchymal transition, in Kidney (PMID 37245874)
- shenqui-wan inhibits the reaction [Adenine results in increased epithelial to mesenchymal transition], in Kidney (PMID 37245874)
- Adenine results in increased leukocyte migration involved in inflammatory response, in Kidney (PMID 34619300)
- Adenine results in increased macrophage migration, in Kidney (PMID 36849798)
- [Adenine results in increased macrophage migration] which results in increased expression of ADGRE1 protein, in Kidney (PMID 36849798)
- Sodium Benzoate inhibits the reaction [[Adenine results in increased macrophage migration] which results in increased expression of ADGRE1 protein], in Kidney (PMID 36849798)
- Adenine affects nitric oxide metabolic process, in Kidney (PMID 36849798)
- [Adenine affects nitric oxide metabolic process] which results in increased abundance of Nitric Oxide, in Kidney (PMID 36849798)
- Sodium Benzoate inhibits the reaction [[Adenine affects nitric oxide metabolic process] which results in increased abundance of Nitric Oxide], in Kidney (PMID 36849798)
- Adenine results in increased positive regulation of neuron apoptotic process, in Brain (PMID 35635602)
- Cinacalcet inhibits the reaction [Adenine results in increased positive regulation of neuron apoptotic process], in Brain (PMID 35635602)
- [triptolide affects regulation of metabolic process] which results in increased abundance of Adenine, in Liver (PMID 32835833)
- [diosbulbin B results in increased response to chemical] which results in increased abundance of Adenine, in Liver (PMID 32148032)
- [Adenine results in increased activity of RELB protein] which results in increased sequence-specific DNA binding, in Kidney (PMID 36849798)
- Sodium Benzoate inhibits the reaction [[Adenine results in increased activity of RELB protein] which results in increased sequence-specific DNA binding], in Kidney (PMID 36849798)
- Adenine affects urea metabolic process, in Serum (PMID 36849798)
- [Adenine affects urea metabolic process] which results in increased abundance of Urea, in Serum (PMID 36849798)
- Benzoic Acid inhibits the reaction [[Adenine affects urea metabolic process] which results in increased abundance of Urea], in Serum (PMID 36849798)
